EC 1.14.19.54: 1,2-dehydroreticuline synthase (BRENDA)
Synonyms: CYP82Y2, DRS, STORR
BRENDA pathways: morphine biosynthesis
KEGG pathways: Biosynthesis of secondary metabolites; Isoquinoline alkaloid biosynthesis
MetaCyc pathways: morphine biosynthesis

Winzer, T.; Kern, M.; King, A.J.; Larson, T.R.; Teodor, R.I.; Donninger, S.L.; Li, Y.; Dowle, A.A.; Cartwright, J.; Bates, R.; Ashford, D.; Thomas, J.; Walker, C.; Bowser, T.A.; Graham, I.A. Plant science. Morphinan biosynthesis in opium poppy requires a P450-oxidoreductase fusion protein (2015), Science, 349, 309-312 .
Organisms: Papaver somniferum
Protein: STORR (P0DKI7) (bifunctional protein, the P450 module is responsible for the conversion of (S)-reticuline to 1,2-dehydroreticuline, whereas the oxidoreductase module converts 1,2-dehydroreticuline to (R)-reticuline rather than functioning as a P450 redox partner)
Substrates and products: (S)-reticuline + [reduced NADPH-hemoprotein reductase] + O2 -> 1,2-dehydroreticuline + [oxidized NADPH-hemoprotein reductase] + 2 H2O
Cofactors: cytochrome P450
KM: 0.013 mM for (S)-reticuline (Cyp82Y2 module, pH not specified in the publication, temperature not specified in the publication)
Localisation: microsome
Names used: STORR

Hirata, K.; Poeaknapo, C.; Schmidt, J.; Zenk, M.H. 1,2-Dehydroreticuline synthase, the branch point enzyme opening the morphinan biosynthetic pathway (2004), Phytochemistry, 65, 1039-1046 .
Organisms: Papaver somniferum
Substrates and products: (S)-norreticuline + [reduced NADPH-hemoprotein reductase] + O2 -> 1,2-dehydronorreticuline + [oxidized NADPH-hemoprotein reductase] + 2 H2O; (S)-reticuline + [reduced NADPH-hemoprotein reductase] + O2 -> 1,2-dehydroreticuline + [oxidized NADPH-hemoprotein reductase] + 2 H2O; enzyme accepts both (S)-reticuline and (S)-norreticuline as substrates
Cofactors: enzyme does not need a redox cofactor
KM: 0.117 mM for (S)-reticuline (pH 8.7, 35°C)
Function: physiological function (enzyme provides the necessary inversion of configuration and completes the pathway from two molecules of L-tyrosine via (S)-norcoclaurine to (R)-reticuline in opium poppy involving a total number of 11 enzymes)
Localisation: vesicle (enzyme occurs in particles of different densities)
Source tissue: seedling
pH optimum: 8.8
pH range: 8 (50% of maximum activity); 9.5 (50% of maximum activity)
Temperature optimum: 37 °C
Temperature range: 27 °C (50% of maximum activity); 55 °C (50% of maximum activity)
Storage: enzyme is sensitive to freezing
Purification: from seedling
Application: analysis ([1-2H, 13C]-(R,S)-reticuline is enzymatically converted into [1-13C]-dehydroreticuline. Release of the hydrogen atom in position C-1 of the isoquinoline alkaloid during the oxidative conversion can be exploited as a sensitive assay system for the enzyme)